An enzyme

Reaction:
  NADPH + NAD+ = NADP+ + NADH

Reactions in KEGG:
  NADPH + NAD+ <=> NADP+ + NADH (R00112)

Substrates:
  NADPH; NAD+

Products:
  NADP+; NADH

This enzyme is NAD(P)+ transhydrogenase.
EC 1.6.1.3
Class: Oxidoreductases > Acting on NADH or NADPH > With NAD+ or NADP+ as acceptor
Systematic name: NADPH:NAD+ oxidoreductase
Also called: soluble transhydrogenase; pyridine nucleotide transhydrogenase; transhydrogenase (ambiguous); nicotinamide adenine dinucleotide (phosphate) transhydrogenase (ambiguous); NAD+ transhydrogenase (ambiguous); NADH transhydrogenase (misleading); nicotinamide nucleotide transhydrogenase (ambiguous); NADPH-NAD+ transhydrogenase (ambiguous); pyridine nucleotide transferase (ambiguous); NADPH-NAD+ oxidoreductase (ambiguous); NADH-NADP+-transhydrogenase (ambiguous); NADPH:NAD+ transhydrogenase; H+-Thase (ambiguous); non-energy-linked transhydrogenase (ambiguous); sthA (gene name)

Comment:
  A flavoprotein (FAD). The main function of the enzyme is to oxidize excess of NADPH, forming NADH that supplies electrons to the respiratory chain. cf. EC 7.1.1.1, proton-translocating NAD(P)+ transhydrogenase. This entry stands for enzymes whose stereo-specificity with respect to NADPH is not known. [cf. EC 1.6.1.1, NAD(P)+ transhydrogenase (Si-specific)].

History:
  EC 1.6.1.3 created 2013

References:
  KEISTER DL et al. Pyridine nucleotide transhydrogenase from spinach. I. Purification and properties. J Biol Chem 235:2989-96 (1960) PMID:13752224
  Sauer U et al. The soluble and membrane-bound transhydrogenases UdhA and PntAB have divergent functions in NADPH metabolism of Escherichia coli. J Biol Chem 279:6613-9 (2004) PMID:14660605
  Zhao H et al. Physiologic roles of soluble pyridine nucleotide transhydrogenase in Escherichia coli as determined by homologous recombination. Ann Microbiol 58:275-280 (2008)
  Cao Z et al. Overexpression and biochemical characterization of soluble pyridine nucleotide transhydrogenase from Escherichia coli. FEMS Microbiol Lett 320:9-14 (2011) PMID:21545646
  Partipilo M et al. A conserved sequence motif in the Escherichia coli soluble FAD-containing pyridine nucleotide transhydrogenase is important for reaction efficiency. J Biol Chem 298:102304 (2022) PMID:35933012
